EC 2.4.1.166: raffinose-raffinose alpha-galactosyltransferase (BRENDA)
Reaction: 2 raffinose = 1F-alpha-D-galactosylraffinose + Sucrose
Class: Transferases > Glycosyltransferases > Hexosyltransferases
Synonyms: galactosyltransferase, raffinose (raffinose donor), raffinose:raffinose alpha-galactosyltransferase
MetaCyc pathways: lychnose and isolychnose biosynthesis; stellariose and mediose biosynthesis

Hopf, H.; Gruber, G.; Zinn, A.; Kandler, O. Physiology and biosynthesis of lychnose in Cerastium arvense (1984), Planta, 162, 283-288.
Organisms: Cerastium arvense
Protein: enzyme can also be isolated from other species of the Caryophyllaceae
Natural substrates and products: involved in the accumulation of the tetrasaccharides lychnose and isolychnose in the leaves of Cerastium arvense and other Caryophyllaceae during late autumn; raffinose + raffinose -> lychnose + sucrose (product: i.e. 1F-alpha-D-galactosylraffinose); raffinose + raffinose -> isolychnose + sucrose
Substrates and products: raffinose + raffinose -> isolychnose + sucrose (product: isolychnose is 3F-alpha-galactosylraffinose, enzyme can also be found in Cerastium arvense leaves, probably another raffinose:raffinose alpha-D-galactosyltransferase)
Specific activity: 0.00025 µmol/min/mg (lychnose); 0.000316 µmol/min/mg (isolychnose)
Source tissue: leaf
pH optimum: 6
Temperature optimum: 38 °C (assay at)
Storage: -20°C, 6 months
Purification: partial